PAN2
Organism: Homo sapiens

Complexes listed under this subunit:
1. PAN2-PAN3 deadenylation complex: PAN2, PAN3 [Compleat, ComplexPortal, SIGNOR; PMID 8816488, 14755292, 34594027, 23932717, 28559491]